Equation: acetylacetone + O2 = methylglyoxal + acetate + H(+)
Left side:
- acetylacetone: CHEBI:14750; formula C5H8O2, charge 0; SMILES CC(=O)CC(C)=O
- O2 [dioxygen]: CHEBI:15379; formula O2, charge 0; SMILES O=O
Right side:
- methylglyoxal: CHEBI:17158; formula C3H4O2, charge 0; SMILES CC(=O)C=O
- acetate: CHEBI:30089; formula C2H3O2, charge -1; SMILES CC(=O)[O-]
- H(+) [hydron]: CHEBI:15378; formula H, charge 1; SMILES [H+]
Reaction SMILES (left to right): CC(=O)CC(C)=O.O=O>>[H]C(=O)C(C)=O.CC(=O)[O-].[H+]
Status: approved, chemically balanced.

Enzymes curated in Swiss-Prot (1 proteins, 1 organisms):
- Acinetobacter johnsonii: dke1 (Q8GNT2; experimental; PMID:12379146)

Literature: PMID:12379146, PMID:15934927

Enzyme classification: EC 1.13.11.50, acetylacetone-cleaving enzyme
Gene Ontology function: GO:0033752 acetylacetone-cleaving enzyme activity
Cross-references: MetaCyc RXN-12017; KEGG R07183
Rhea entry RHEA:12877.
